(S)-tetrahydroberberine:oxigen oxidoreductase
KEGG reaction R02880

Equation
(S)-Canadine + 2 Oxygen + H+ <=> Berberine + 2 Hydrogen peroxide

Compounds
Oxygen (C00007, O2)
Hydrogen peroxide (C00027, H2O2)
H+ (C00080, H)
Berberine (C00757, C20H18NO4)
(S)-Canadine (C03329, C20H21NO4)

Substrate-product pairs
Berberine / (S)-Canadine (RC00798)
Oxygen / Hydrogen peroxide (RC02755)

Pathways
Isoquinoline alkaloid biosynthesis (map00950)
Biosynthesis of secondary metabolites (map01110)

Enzymes
tetrahydroberberine oxidase (EC 1.3.3.8)

Orthologs
tetrahydroprotoberberine oxidase / dihydrobenzophenanthridine oxidase (STOX, DBOX, K22089)

Comment
multi-step reaction

Cross-references
RHEA: 13492
